# (-)-alpha-Gurjunene
KEGG compound C19734

[Properties]
* Formula: C15H24
* Exact mass: 204.1878
* Mol weight: 204.35

[Reactions]
* trans,trans-Farnesyl diphosphate <=> (-)-alpha-Gurjunene + Diphosphate (R09606, EC 4.2.3.72)

[Classification]
* Phytochemical compounds > Terpenoids > Sesquiterpenoids (C15) > Others

[Cross-references]
* PubChem: 135626201
* ChEBI: 61699
* KNApSAcK: C00021227
